L-tyrosine biosynthesis in Mycobacterium tuberculosis (strain ATCC 25618 / H37Rv)

Class: Amino-acid biosynthesis

Sub-pathway: (4-hydroxyphenyl)pyruvate from prephenate (NAD(+) route)
Step 1 of 1: Prephenate dehydrogenase, gene tyrA (Rv3754), UniProt O69721, EC 1.3.1.12
  prephenate + NAD(+) = 3-(4-hydroxyphenyl)pyruvate + CO2 + NADH [RHEA:13869] PMID:16889979
  Regulation: Is inhibited by NaCl; more than half of the enzyme activity is abolished in the presence of 10 uM of NaCl.
  Evidence for the pathway: curator inference (PMID:16889979)
